A KEGG ortholog group

Pathways:
Calcium signaling pathway (map04020)
Oxytocin signaling pathway (map04921)
Aldosterone synthesis and secretion (map04925)
Glioma (map05214)

Functional classification:
KEGG Orthology (KO) > Brite Hierarchies > Protein families: metabolism > Protein kinases
Enzymes > 2. Transferases > 2.7  Transferring phosphorus-containing groups > 2.7.11  Protein-serine/threonine kinases > 2.7.11.17  Ca2+/calmodulin-dependent protein kinase
Protein kinases > Serine/threonine kinases: CAMK group > CAMK1 family [OT]

The ortholog described above: calcium/calmodulin-dependent protein kinase I
KEGG ortholog K08794
Symbol: CAMK1
EC: 2.7.11.17

Genes in model organisms:
Homo sapiens (human): CAMK1D, CAMK1G, CAMK1
Mus musculus (house mouse): Camk1g, Camk1d, Camk1
Drosophila melanogaster (fruit fly): CaMKI
Caenorhabditis elegans (nematode): cmk-1
Saccharomyces cerevisiae (budding yeast): CMK1, CMK2
Rattus norvegicus (rat): Camk1g, Camk1, Camk1d
Danio rerio (zebrafish): camk1da, camk1ga, camk1gb, camk1a, camk1db, camk1b
Schizosaccharomyces pombe (fission yeast): cmk1

Cross-references:
GO: 0004683

References:
Haribabu B et al. Human calcium-calmodulin dependent protein kinase I: cDNA cloning, domain structure and activation by phosphorylation at threonine-177 by calcium-calmodulin dependent protein kinase I kinase. EMBO J 14:3679-86 (1995) PMID:7641687
